Complex: CD274-CMTM4 complex
Species: Homo sapiens
Database: CORUM
Description: In CMTM6-deficient HAP1 cells, CMTM4, another member of the CMTM family with 55% homology to CMTM6, was identified as a positive regulator of CD274 (PD-L1) expression. It is assumed, that CMTM4 functions as a back-up regulator of PD-L1 expression.
Synonyms: PDL1-CMTM4 complex
Functions: plasma membrane; negative regulation of T cell proliferation
Cell line: RKO cells; 8505C cells
Purification: coimmunoprecipitation
Reference: PMID 28813410

Subunits (2):
- CD274 (CD274 molecule): Programmed cell death 1 ligand 1
- CMTM4 (CKLF like MARVEL transmembrane domain containing 4): CKLF-like MARVEL transmembrane domain-containing protein 4
